MNXR107389: ATP:streptomycin 3''-adenylyltransferase

Reaction: streptomycin + ATP = diphosphate + 3''-O-adenylylstreptomycin
Mass and charge balanced.
EC numbers: 2.7.7.47 (streptomycin 3''-adenylyltransferase)

The same reaction in each source database:
- KEGG R02226 (ATP:streptomycin 3''-adenylyltransferase): ATP + Streptomycin <=> Diphosphate + 3''-Adenylylstreptomycin
- MetaCyc STREPTOMYCIN-3-ADENYLYLTRANSFERASE-RXN: streptomycin + ATP => 3''-adenylylstreptomycin + diphosphate
- Rhea 20245: streptomycin + ATP = 3''-O-adenylylstreptomycin + diphosphate
- ModelSEED rxn01594 (ATP:streptomycin 3''-adenylyltransferase; AAD (3''); R02226; aminoglycoside 3''-adenylyltransferase; streptomycin 3''-adenylyltransferase; streptomycin adenylate synthetase; streptomycin adenyltransferase; streptomycin adenylylase; streptomycin adenylyltransferase; streptomycin-spectinomycin adenylyltransferase): ATP + Streptomycin = PPi + H+ + 3''-Adenylylstreptomycin
